Organism: Mus musculus
Source: TRRUST v2
Content: regulatory links found by sentence-based text mining and checked by hand

Activated targets (7):
- Sp1 (trans-acting transcription factor 1): PMID 1588949, 7702750
- H2-Ea (histocompatibility 2, class II antigen E alpha): PMID 19280058
- Cdkn1a (cyclin dependent kinase inhibitor 1A): PMID 11314031
- Ccnd1 (cyclin D1): PMID 8552398
- Ifi202b (interferon activated gene 202B): PMID 12894219
- Bglap2 (bone gamma-carboxyglutamate protein 2): PMID 17439944
- Spi1 (Spi-1 proto-oncogene): PMID 15616565

Repressed targets (3):
- Dnmt1 (DNA methyltransferase 1): PMID 12799438, 15867357
- Fosl1 (fos-like antigen 1): PMID 25006242
- Robo3 (roundabout guidance receptor 3): PMID 12200151

Targets, direction not stated (10):
- Atf2 (activating transcription factor 2): PMID 7702750
- Bin1 (bridging integrator 1): PMID 18348166
- Birc5 (baculoviral IAP repeat-containing 5): PMID 15271987
- Cripto (cripto, EGF-CFC family member): PMID 19651603
- E2f1 (E2F transcription factor 1): PMID 10828885, 7838522, 9704924
- Elf1 (E74 like ETS transcription factor 1): PMID 7702750
- Fos (Fos proto-oncogene, AP-1 transcription factor subunit): PMID 2117257
- Igf2 (insulin-like growth factor 2): PMID 1588949
- Jun (Jun proto-oncogene, AP-1 transcription factor subunit): PMID 9545246
- Mybl2 (Myb proto-oncogene like 2): PMID 15923606

Transcription factor: Rb1 (RB transcriptional corepressor 1)
